# Dolichol
KEGG compound C00381
Also called: ditrans,polycis-Dolichol

Properties
Formula: C20H36O(C5H8)n

Reactions
Dolichyl phosphate + H2O <=> Dolichol + Orthophosphate (R01003, EC 3.1.3.51)
CTP + Dolichol <=> CDP + Dolichyl phosphate (R01018, EC 2.7.1.108)
Palmitoyl-CoA + Dolichol <=> CoA + Dolichyl palmitate (R02138, EC 2.3.1.123)
Phosphatidylcholine + Dolichol <=> Acyldolichol + 1-Acyl-sn-glycero-3-phosphocholine (R04227, EC 2.3.1.83)
Dolichol + NADP+ <=> Dolichal + NADPH + H+ (R13403, EC 1.1.1.441)

Pathways
N-Glycan biosynthesis (map00510)
Biosynthesis of terpenoids and steroids (map01062)
Metabolic pathways (map01100)

Classification
Lipids > PR  Prenol lipids > PR03 Polyprenols > PR0307 Dolichols

Comment
Generic compound in reaction hierarchy

Cross-references
PubChem: 3671
ChEBI: 16091
LIPIDMAPS: LMPR03070004
